MNXR175105: xenobiotic-transporting ATPase

Reaction: 3'-deoxycarbamoylkanamycin C (MNXM101747) [side 1] + H(+) (MNXM1) [side 2] + ADP (MNXM40333) [side 2] + phosphate (MNXM9) [side 2] = 3'-deoxycarbamoylkanamycin C (MNXM101747) [side 2] + ATP (MNXM3) [side 2] + H2O (WATER) [side 2]
Mass and charge balanced. Transport between compartments.
Compounds:
- 3'-deoxycarbamoylkanamycin C (MNXM101747; metacycM:CPD-14160), C19H41N5O11, charge 4, SMILES NC(=O)OC[C@H]1O[C@H](O[C@@H]2[C@@H](O)[C@H](O[C@H]3O[C@H](CO)[C@@H](O)C[C@H]3[NH3+])[C@@H]([NH3+])C[C@H]2[NH3+])[C@H](O)[C@@H]([NH3+])[C@@H]1O
- H(+) (MNXM1; mnx:PROTON), H, charge 1, SMILES [H+]
- ADP (MNXM40333; chebi:456216), C10H12N5O10P2, charge -3, SMILES NC1=NC=NC2=C1N=CN2[C@@H]1O[C@H](COP(=O)([O-])OP(=O)([O-])[O-])[C@@H](O)[C@H]1O
- phosphate (MNXM9; chebi:43474), HO4P, charge -2, SMILES [H]OP(=O)([O-])[O-]
- ATP (MNXM3; chebi:30616), C10H12N5O13P3, charge -4, SMILES NC1=NC=NC2=C1N=CN2[C@@H]1O[C@H](COP(=O)([O-])OP(=O)([O-])OP(=O)([O-])[O-])[C@@H](O)[C@H]1O
- H2O (WATER; mnx:WATER), H2O, charge 0, SMILES [H]O[H]
EC numbers: 3.6.3.44 (Transferred entry: 7.6.2.2)

The same reaction in each source database:
- ModelSEED rxn18803 (xenobiotic-transporting ATPase; 3.6.3.44-RXN.ce.metaexp.CPD-14160_CPD-14160; ATP phosphohydrolase (steroid-exporting); ATP phosphohydrolase (xenobiotic-exporting); MDR protein; P-glycoprotein; PDR protein; multidrug-resistance protein; pleiotropic-drug-resistance protein; steroid-transporting ATPase): H2O [inside] + ATP [inside] + 3'-deoxycarbamoylkanamycin C [inside] = ADP [inside] + Phosphate [inside] + H+ [inside] + 3'-deoxycarbamoylkanamycin C [outside]
